Monounsaturated fatty acid biosynthesis: steps and enzymes across species

Class: Lipid metabolism. Curated in 4 organisms.

Members:
- Oleate hydroxylase FAH12 (EC 1.14.-.-), 1 protein: (9Z)-octadecenoate + AH2 + O2 = (12R)-hydroxy-(9Z)-octadecenoate + A + H2O
- Oleoyl-12-hydroxylase FAH12 (EC 1.14.18.4), 1 protein: a 1-acyl-2-(9Z)-octadecenoyl-sn-glycero-3-phosphocholine + 2 Fe(II)-[cytochrome b5] + O2 + 2 H(+) = a 1-acyl-2-[(R)-12-hydroxyoleoyl]-sn-glycero-3-phosphocholine + 2 Fe(III)-[cytochrome b5] + H2O
- Delta(9)-fatty-acid desaturase fat-5 (EC 1.14.19.-), 1 protein: hexadecanoyl-CoA + 2 Fe(II)-[cytochrome b5] + O2 + 2 H(+) = (9Z)-hexadecenoyl-CoA + 2 Fe(III)-[cytochrome b5] + 2 H2O; tetradecanoyl-CoA + 2 Fe(II)-[cytochrome b5] + O2 + 2 H(+) = (9Z)-tetradecenoyl-CoA + 2 Fe(III)-[cytochrome b5] + 2 H2O; heptadecanoyl-CoA + 2 Fe(II)-[cytochrome b5] + O2 + 2 H(+) = (9Z)-heptadecenoyl-CoA + 2 Fe(III)-[cytochrome b5] + 2 H2O; pentadecanoyl-CoA + 2 Fe(II)-[cytochrome b5] + O2 + 2 H(+) = (9Z)-pentadecenoyl-CoA + 2 Fe(III)-[cytochrome b5] + 2 H2O
- Delta(9)-fatty-acid desaturase fat-6 (EC 1.14.19.-, 1.14.19.1), 1 protein: octadecanoyl-CoA + 2 Fe(II)-[cytochrome b5] + O2 + 2 H(+) = (9Z)-octadecenoyl-CoA + 2 Fe(III)-[cytochrome b5] + 2 H2O; hexadecanoyl-CoA + 2 Fe(II)-[cytochrome b5] + O2 + 2 H(+) = (9Z)-hexadecenoyl-CoA + 2 Fe(III)-[cytochrome b5] + 2 H2O; heptadecanoyl-CoA + 2 Fe(II)-[cytochrome b5] + O2 + 2 H(+) = (9Z)-heptadecenoyl-CoA + 2 Fe(III)-[cytochrome b5] + 2 H2O; (11E)-octadecenoyl-CoA + 2 Fe(II)-[cytochrome b5] + O2 + 2 H(+) = (9Z,11E)-octadecadienoyl-CoA + 2 Fe(III)-[cytochrome b5] + 2 H2O
- Delta(9)-fatty-acid desaturase fat-7 (EC 1.14.19.-, 1.14.19.1), 1 protein: octadecanoyl-CoA + 2 Fe(II)-[cytochrome b5] + O2 + 2 H(+) = (9Z)-octadecenoyl-CoA + 2 Fe(III)-[cytochrome b5] + 2 H2O; hexadecanoyl-CoA + 2 Fe(II)-[cytochrome b5] + O2 + 2 H(+) = (9Z)-hexadecenoyl-CoA + 2 Fe(III)-[cytochrome b5] + 2 H2O; heptadecanoyl-CoA + 2 Fe(II)-[cytochrome b5] + O2 + 2 H(+) = (9Z)-heptadecenoyl-CoA + 2 Fe(III)-[cytochrome b5] + 2 H2O; (11E)-octadecenoyl-CoA + 2 Fe(II)-[cytochrome b5] + O2 + 2 H(+) = (9Z,11E)-octadecadienoyl-CoA + 2 Fe(III)-[cytochrome b5] + 2 H2O
- Icosanoyl-CoA 5-desaturase (EC 1.14.19.10), 1 protein: eicosanoyl-CoA + 2 Fe(II)-[cytochrome b5] + O2 + 2 H(+) = (5Z)-eicosenoyl-CoA + 2 Fe(III)-[cytochrome b5] + 2 H2O
